Pathway figure: Metabolic pathway representing the carbon flux from CO2 to PHB in K. spormannii
Paper: From an extremophilic community to an electroautotrophic production strain: identifying a novel Knallgas bacterium as cathodic biofilm biocatalyst. Johannes Eberhard Reiner, et al. ISME J. 2020 May;14(5):1125-1140. PMC7174410, F5

Caption: Participating genes (gene number) and the corresponding relative expression changes (log2FC log2-fold change) are depicted in boxes. Gene copies without a pertinent expression were omitted (concerned enzymes are marked with an asterisk). TKT transketolase, FBP fructose-1,6-bisphosphatase, FSA fructose-6-phosphate aldolase, FBA fructose-1,6-bisphosphate aldolase, RPIB ribose-5-phosphate isomerase, PRK phosphoribulokinase, RuBisCO ribulose-bisphosphate carboxylase/oxygenase, GAPDH glyceraldehyde-3-phosphate dehydrogenase, PGM phosphoglycerate mutase, ENO enolase, PK pyruvate kinase, PDH pyruvate dehydrogenase, PFOR pyruvate-ferredoxin oxidoreductase, ACAT acetyl-CoA acyltransferase, PhaB acetoacetyl-CoA reductase, and PhaC PHA polymerase.
